NACA4P (Homo sapiens): relations recorded in Comparative Toxicogenomics Database

NACA4P is affected by (-)-epigallocatechin 3-gallate [PMID 31195006]; 2-methylcholine [PMID 21179406]; cyclosporin A [PMID 20106945]; disodium selenite [PMID 18175754]; hydrogen peroxide [PMID 21179406]; ketoconazole [PMID 36621641]; paraoxon [PMID 24413757]; zoledronic acid [PMID 20977926].